EC 1.1.1.196: 15-hydroxyprostaglandin-D dehydrogenase (NADP(+))

Other names: prostaglandin-D 15-dehydrogenase (NADP(+)); prostaglandin-D 15-dehydrogenase (NADP+)
Class: Oxidoreductases (EC 1.-.-.-) > Acting on the CH-OH group of donors (EC 1.1.-.-) > With NAD(+) or NADP(+) as acceptor (EC 1.1.1.-)
Reaction catalysed:
- prostaglandin D2 + NADP(+) = 15-oxoprostaglandin D2 + NADPH + H(+)
Rhea reactions: prostaglandin D2 + NADP(+) = 15-oxoprostaglandin D2 + NADPH + H(+) (RHEA:20744)
Comments:
- Specific for prostaglandins D (cf. EC 1.1.1.141 and EC 1.1.1.197).

Swiss-Prot proteins (8 in 8 organisms):
- Bos taurus (Bovine): CBR1 (Q3SZD7)
- Homo sapiens (Human): CBR1 (P16152)
- Macaca fascicularis (Crab-eating macaque) (Cynomolgus monkey): CBR1 (Q8MI29)
- Mus musculus (Mouse): Cbr1 (P48758)
- Oryctolagus cuniculus (Rabbit): CBR1 (P47844)
- Pongo abelii (Sumatran orangutan) (Pongo pygmaeus abelii): CBR1 (Q5RCU5)
- Rattus norvegicus (Rat): Cbr1 (P47727)
- Sus scrofa (Pig): CBR1 (Q28960)
